Reaction: 2 Hexacyanoferrate(III) + Dopaxanthinquinone <-> Phenylpyruvate + 2 Hexacyanoferrate(II) (SABIO-RK)